Organism: Arabidopsis thaliana
Source: AraCyc PMN 17

Steps:
1. guanosine + H2O => D-ribofuranose + guanine (EC 3.2.2.1)
   no enzyme is linked to this step in the database
2. guanine + 5-phospho-α-D-ribose 1-pyrophosphate => GMP + pyrophosphate (EC 2.4.2.8)
   enzyme: guanine phosphoribosyltransferase, encoded by HGPT (AT1G71750); evidence: PMID 17635220. Note: The HGPT enzyme is capable of acting on two different purine substrates, guanine and hypoxanthine, with a higher affinity for the former. Similar to related proteins in humans and yeast, this protein does not act on xanthine in vitro [PMID 17635220]. In addition to working on two substrates, it can catalyze reactions in both directions, however, analysis of the recombinant enzyme indicates that it prefers to catalyze the addition of phosphate to guanine and hypoxanthine, rather than the breakdown of guanosine-5'-phosphate and inosine-5'-phosphate [PMID 17635220]. HGPT likely plays a role in purine salvage during plant growth and development. Elevated expression of the HGPT gene and elevated expression and activity of the HGPT protein appear to occur in organs and/or in developmental stages associated with growth or high levels of metabolism [PMID 17635220]. In particular, HGPT appears to play a role in seed germination because mutant plants that lack HGPT have a reduced germination rate [PMID 17635220]. Characterization of a mutant version of HGPT with an altered ATGA-element reveals the potential importance of this region for the formation of the PPi loop [PMID 17635220].

Genes (1): HGPT

This is the pathway guanine and guanosine salvage II

Identifier: PWY-6599
Pathway class: Guanine and Guanosine Salvage
Part of: purine nucleosides salvage II (plant)
References: PMID 17635220, 6396514

Summary:
Supporting evidence for this pathway in Arabidopsis thaliana col: This pathway is on the list of Common Viridiplantae Pathways (CVP) generated for the COMET project, which includes pathways that are thought to be present in all or most Viridiplantae species including algae. All UPP pathways are automatically imported into databases regardless of Pathologic predictions. Summary from MetaCyc: Many organisms can synthesize guanosine nucleotides de novo. In that route GMP (GMP) is synthesized via IMP (IMP) and XMP (XMP), which is converted to GMP by the action of GMP synthetase, an enzyme that can use either glutamine or ammonia as substrate (see superpathway of guanosine nucleotides de novo biosynthesis II). Note that the free base guanine or the ribonucleoside guanosine are not produced via the de novo pathway. Many organisms also use salvage enzymes to obtain purine bases and nucleosides and convert them to the corresponding nucleotides. The pathway described here is used by both prokaryotic and eukaryotic organisms for this purpose. For example, all parasitic protozoa (e.g. Plasmodium, Toxoplasma, Leishmania, Trypanosoma) lack the ability to synthesize purine nucleotides de novoand use this salvage pathway to convert purine bases and nucleosides obtained from their hosts to the corresponding nucleotides [PMID 3920982, 6316234]. After their uptake by specific transporters [PMID 7443300, 10743614] the purine nucleosides are first hydrolyzed to ribose and a base by nucleoside hydrolases. The bases are then converted to the concomitant nucleotides by xanthine-guanine phosphoribosyltransferase, which utilizes 5-phospho-α-D-ribose 1-pyrophosphate to convert the free base to the mononucleotide GMP. Nucleoside hydrolases from parasites are attractive drug targets against parasitic protozoa since no such activity has been reported thus far in mammalian cells [PMID 6396514]. The pathway has also been described in green plants. Other routes from guanosine to GMP are described in guanine and guanosine salvage I and guanine and guanosine salvage III.
